A biochemical reaction

Equation
Acyl-CoA + Phosphatidyl-myo-inositol dimannoside <=> CoA + Triacylated phosphatidyl-myo-inositol dimannoside

Compounds
  CoA (C00010, C21H36N7O16P3S)
  Acyl-CoA (C00040, C22H35N7O17P3SR)

Pathways
  Lipoarabinomannan (LAM) biosynthesis (map00571)
  Metabolic pathways (map01100)

This reaction is acyl-CoA:phosphatidyl-myo-inositol-dimannoside acyltransferase.
KEGG reaction R12042

Enzymes
  phosphatidylinositol dimannoside acyltransferase (EC 2.3.1.265)

Orthologs
  phosphatidylinositol dimannoside acyltransferase (ptfP1, K22311)

Comment
  Same as: R11781
